A biochemical reaction

Equation
Alcohol + NADP+ <=> Aldehyde + NADPH + H+

Compounds
  NADPH (C00005, C21H30N7O17P3)
  NADP+ (C00006, C21H29N7O17P3)
  Alcohol (C00069, HOR)
  Aldehyde (C00071, CHOR)
  H+ (C00080, H)

Substrate-product pairs
  NADPH / NADP+ (RC00001)

The reaction described above: alcohol:NADP+ oxidoreductase
KEGG reaction R07328

Enzymes
  alcohol dehydrogenase (NADP+) (EC 1.1.1.2)
  alcohol dehydrogenase [NAD(P)+] (EC 1.1.1.71)

Cross-references
  RHEA: 15940
